Candidate Homo sapiens genes, from OCR of the figure and alias matching: PDIA3, ABCB9, CD8A, B2M, CD8B, TAP1, TAP2, CACNA1E

Caption: MHC class I antigen processing and presentation: Intracellular proteins are degraded via the ubiquitin-proteasome pathway. Once tagged by ubiquitin, the target protein is degraded by the proteasome. The proteasome is a multimeric protein complex formed by the 20S catalytic core and 2 regulatory 19S particles at each end. Importantly, 3 of the β-subunits of the 20S core are replaced by the IFN-U inducible subunits, LMW protein-2, 7 and 10 (LMP2, LMP7 and LMP10), forming the immunoproteasome. This structure generates different antigenic peptides with high affinity for HLA I alleles. The immunogenic peptides are then transported into the endoplasmic reticulum (ER) by the transporter of antigen processing (TAP) 1/2 complex. With the assistance of chaperones (calnexin, tapasin, calreticulin, ERp57), the peptides are loaded onto the MHC class I heavy chain/β2 microglobulin complex. The trimeric complex then traverses through the Golgi apparatus and is incorporated into the cell membrane where the peptide can interact with CD8+ T cells. Defects anywhere along this pathway can lead to impaired presentation and CTL activation.
Paper: Biological mechanisms of immune escape and implications for immunotherapy in head and neck squamous cell carcinoma. Jennifer D. Moy, et al. Eur J Cancer. ;76:152-166. PMC5459368, Fig. 3
Pathway figure: MHC class I antigen processing and presentation: Intracellular proteins are degraded via the ubiquitin-proteasome pathway
